Ortholog: pyrrole-2-carboxylate decarboxylase
KEGG ortholog K28958
Symbol: hudA
EC: 4.1.1.93
